Organisms with evidence: not recorded in this copy
Source: MetaCyc

Reaction steps:
1. rot-2'-enonate + H+ + an oxidized unknown electron carrier => deguelin + a reduced unknown electron carrier
   enzyme: deguelin cyclase, gene not recorded; inhibited by chloride
2. deguelin => tephrosin
   no enzyme is linked to this step in the database
3. rot-2'-enonate + an oxidized unknown electron carrier + H+ => rotenone + a reduced unknown electron carrier
   no enzyme is linked to this step in the database
4. rotenone => rotenolone
   no enzyme is linked to this step in the database

Pathway name: rotenoid biosynthesis II

Identifier: PWY-6425
Synonyms: rotenone, deguelin and derivatives biosynthesis
Pathway class: Rotenoid Biosynthesis
Linked pathways: rot-2'-enonate -> rot-2'-enonate biosynthesis
Expected taxonomic range: Fabaceae
Expected taxonomic range: Fabaceae
